# HSPA1B (heat shock protein family A (Hsp70) member 1B)

Organism: Homo sapiens
Source: CollecTRI2
Regulator class: candidate transcription cofactor
Content: signed links from curated resources and from text mining of abstracts (ExTRI2); counts in brackets are statements of an increase or a decrease

Activated targets (31):
- GRIA1 (glutamate ionotropic receptor AMPA type subunit 1): ExTRI2; PMID 11961127
- VDR (vitamin D receptor): ExTRI2; PMID 24222043
- BTG2 (BTG anti-proliferation factor 2): ExTRI2; PMID 23000394
- HSPA1A (heat shock protein family A (Hsp70) member 1A): ExTRI2; PMID 22468780, 15232679, 12527428
- CAT (catalase): ExTRI2; PMID 20559625
- NFKBIA (NFKB inhibitor alpha): ExTRI2; PMID 29482057
- KCNH2 (potassium voltage-gated channel subfamily H member 2): ExTRI2, GOA; PMID 32064022
- CCND1 (cyclin D1): ExTRI2; PMID 17466927
- GRIA4 (glutamate ionotropic receptor AMPA type subunit 4): ExTRI2; PMID 11961127
- GRIN2A (glutamate ionotropic receptor NMDA type subunit 2A): ExTRI2; PMID 11961127
- SMAD4 (SMAD family member 4): ExTRI2; PMID 24890460
- PRNP (prion protein (Kanno blood group)): ExTRI2; PMID 15176439
- SYN1 (synapsin I): ExTRI2; PMID 28438174
- CSTB (cystatin B): ExTRI2 (2 up, 0 down); PMID 24063889
- APOBEC3G (apolipoprotein B mRNA editing enzyme catalytic subunit 3G): ExTRI2; PMID 20680536
- HSPB8 (heat shock protein family B (small) member 8): ExTRI2; PMID 34487557
- ICAM1 (intercellular adhesion molecule 1): ExTRI2; PMID 27435079
- CA1 (carbonic anhydrase 1): ExTRI2; PMID 8476666
- DKK1 (dickkopf Wnt signaling pathway inhibitor 1): ExTRI2; PMID 18827832
- ATF5 (activating transcription factor 5): ExTRI2 (2 up, 0 down); PMID 21521685
- NQO1 (NAD(P)H quinone dehydrogenase 1): ExTRI2; PMID 20734248, 17590401
- GRIN1 (glutamate ionotropic receptor NMDA type subunit 1): ExTRI2; PMID 11961127
- HSPA4 (heat shock protein family A (Hsp70) member 4): ExTRI2 (2 up, 0 down); PMID 26066050, 18759004, 16525348, 20388090
- PINK1 (PTEN induced kinase 1): ExTRI2; PMID 38158007
- EGR1 (early growth response 1): ExTRI2 (2 up, 0 down); PMID 21521685, 12816737
- BCL2 (BCL2 apoptosis regulator): ExTRI2 (6 up, 0 down); PMID 26969466, 18822209, 34328190, 21521685, 20691248
- ACOX1 (acyl-CoA oxidase 1): ExTRI2; PMID 11415446
- HSPA8 (heat shock protein family A (Hsp70) member 8): ExTRI2; PMID 7687048
- DUSP8 (dual specificity phosphatase 8): ExTRI2; PMID 23679081
- GPX1 (glutathione peroxidase 1): ExTRI2; PMID 20559625
- PRDX5 (peroxiredoxin 5): ExTRI2; PMID 25748490

Repressed targets (39):
- AIFM1 (apoptosis inducing factor mitochondria associated 1): ExTRI2 (0 up, 2 down); PMID 20691248, 18938146, 20083167
- BAX (BCL2 associated X, apoptosis regulator): ExTRI2 (0 up, 2 down); PMID 18822209, 20691248, 20083167
- CASP3 (caspase 3): ExTRI2 (0 up, 5 down); PMID 34328190, 26969466, 10521577, 20864533, 20559625, 30112361
- CASP8 (caspase 8): ExTRI2 (0 up, 2 down); PMID 25935138, 26969466, 15540463
- CTSB (cathepsin B): ExTRI2 (1 up, 1 down); PMID 35952578, 25217222
- CYBA (cytochrome b-245 alpha chain): ExTRI2; PMID 23761196
- EDN1 (endothelin 1): ExTRI2; PMID 28100330, 35319835
- EIF2AK3 (eukaryotic translation initiation factor 2 alpha kinase 3): ExTRI2; PMID 18703412
- ENDOG (endonuclease G): ExTRI2; PMID 23764847
- EPHB1 (EPH receptor B1): ExTRI2; PMID 20691248
- FBXO32 (F-box protein 32): ExTRI2 (0 up, 4 down); PMID 19864323, 18644837, 28784851, 25953835
- FOXO3 (forkhead box O3): ExTRI2; PMID 18644837
- GFAP (glial fibrillary acidic protein): ExTRI2; PMID 29183796
- GJA1 (gap junction protein alpha 1): ExTRI2 (1 up, 1 down); PMID 23906405, 37187948
- GSR (glutathione-disulfide reductase): ExTRI2; PMID 24789270
- HIF1A (hypoxia inducible factor 1 subunit alpha): ExTRI2 (0 up, 3 down); PMID 34328190, 28100330
- HMGB1 (high mobility group box 1): ExTRI2; PMID 19825222
- HSF1 (heat shock transcription factor 1): ExTRI2; PMID 26719858
- HSP90AA1 (heat shock protein 90 alpha family class A member 1): ExTRI2; PMID 24729093
- IL1B (interleukin 1 beta): ExTRI2 (0 up, 4 down); PMID 14552679, 34589762, 29183796, 35217435
- IL6 (interleukin 6): ExTRI2 (1 up, 2 down); PMID 19551494, 28438174, 35217435
- ITPR1 (inositol 1,4,5-trisphosphate receptor type 1): ExTRI2 (0 up, 4 down); PMID 35841499, 27630698
- MAOA (monoamine oxidase A): ExTRI2; PMID 23170116
- MAP3K5 (mitogen-activated protein kinase kinase kinase 5): ExTRI2; PMID 17543279
- MAPK14 (mitogen-activated protein kinase 14): ExTRI2; PMID 32308802, 23751595
- MAPK8 (mitogen-activated protein kinase 8): ExTRI2; PMID 23679081
- MMP9 (matrix metallopeptidase 9): ExTRI2; PMID 18534054
- NOS2 (nitric oxide synthase 2): ExTRI2 (1 up, 9 down); PMID 15378740, 15557375, 29183796, 23851625, 29763367, 28100330, 18280260, 8997314
- NOX4 (NADPH oxidase 4): ExTRI2 (0 up, 2 down); PMID 23761196, 20016382
- OCLN (occludin): ExTRI2; PMID 31880114
- PCNA (proliferating cell nuclear antigen): ExTRI2; PMID 18703412
- PTGS2 (prostaglandin-endoperoxide synthase 2): ExTRI2; PMID 29183796
- SCNN1A (sodium channel epithelial 1 subunit alpha): ExTRI2 (1 up, 1 down); PMID 23324889
- SMAD3 (SMAD family member 3): ExTRI2 (1 up, 1 down); PMID 24890460
- STIM1 (stromal interaction molecule 1): ExTRI2 (0 up, 2 down); PMID 35841499
- TFAM (transcription factor A, mitochondrial): ExTRI2 (1 up, 1 down); PMID 24607487
- TNF (tumor necrosis factor): ExTRI2 (0 up, 4 down); PMID 14552679, 19551494, 29183796, 35217435
- TRIM63 (tripartite motif containing 63): ExTRI2 (0 up, 3 down); PMID 18644837, 28784851, 25953835
- XRCC6 (X-ray repair cross complementing 6): ExTRI2; PMID 23457046

Targets with no sign in the literature, given a positive sign by the database's default rules (11):
- ABCB11 (ATP binding cassette subfamily B member 11): ExTRI2; PMID 16572733
- GAPDH (glyceraldehyde-3-phosphate dehydrogenase): ExTRI2; PMID 26713364
- IL10 (interleukin 10): ExTRI2; PMID 11591734
- MAPT (microtubule associated protein tau): ExTRI2; PMID 30333717
- NFE2L2 (NFE2 like bZIP transcription factor 2): ExTRI2; PMID 24729093
- NUCLEOLIN (nucleolin multifunctional protein): ExTRI2; PMID 20050922
- OTC (ornithine transcarbamylase): ExTRI2; PMID 7791777
- PSIP1 (PC4 and SRSF1 interacting protein 1): ExTRI2; PMID 27197254
- SNAP25 (synaptosome associated protein 25): ExTRI2; PMID 29167402
- SNCA (synuclein alpha): ExTRI2; PMID 24664141
- WT1 (WT1 transcription factor): ExTRI2; PMID 21443142
